labdane-type diterpenes biosynthesis

Organisms with evidence: Cistus creticus
Source: PlantCyc 17.0

Reactions in order:
1. geranylgeranyl pyrophosphate + H2O => (13E)-8α-hydroxylabd-13-en-15-yl pyrophosphate (EC 4.2.1.133; RXN-11772)
   enzyme: copal-8-ol diphosphate synthase [Nicotiana tabacum], encoded by CPS2; activated by Mg2+; evidence: PMID 8311442, 22672125, 20014852. Note: The enzymatic activities forming cis-abienol from geranylgeranyl diphosphate have been detected in cell free extracts obtained from trichome-heavy tissues of Nicotiana tabacum. Based on this previous finding a BLAST search for trichome-specific genes with sequence similarities to genes encoding for kaurene- and copalyl diphosphate synthase-like enzymes was conducted resulting in respective hits on partial cDNA's in Nicotiana sylvestris. Since this species is unable to produce cis-abienol the corresponding orthologue genes in Nicotiana tabacum, a cis-abienol producing species, were identified and used for the determination of their respective molecular function. It could be shown via GFP (green fluorescence protein) fusion constructs that the expression of CPS2, a presumed copal-8-ol-diphosphate synthase, was very high and specific in trichomes. To determine the substrate specificity of the CPS2 encoded protein the gene was expressed in E. coli, purified to homogeneity and subjected to biochemical assays. The in vitro experiments demonstrated the formation of copal-8-ol-diphosphate from geranylgeranyl diphosphate. In addition, the expression of CPS2 together with the second gene (ABS) involved in cis-abienol formation enabled the cis-abienol non producing Nicotiana sylvestris plants to accumulate cis-abienol. Metabolic profiling of transformed Nicotiana sylvestris plants clearly showed the formation of cis-abienol, but only when both genes, i.e. CPS2 and ABS were co-expressed in the plant. Moreover, mutations or polymorphism in CPS2 interrupted the formation of cis-abienol in Nicotiana tabacum and indicated the importance of the respective allele which appears to correlate with the Abl locus previously shown to control the production of cis-abienol in Nicotiana tabacum.
   enzyme: copal-8-ol diphosphate synthase [Cistus creticus], encoded by CLS; evidence: PMID 20595348. Note: A cDNA clone was isolated from a trichome library of Cistus creticus and recombinantly expressed in E.coli. The expressed protein was characterized after purification on an affinity chromtographic column. The protein shares 59 - 70% identity with B type diterpene synthase and is capable of catalyzing the conversion of all-trans-geranyl-geranyl diphosphate to the diterpene copal-8-ol-diphosphate.
2. (13E)-8α-hydroxylabd-13-en-15-yl pyrophosphate => 13-epi manoyl oxide + pyrophosphate (RXN-11775)
   no enzyme is linked to this step in the database
3. (13E)-8α-hydroxylabd-13-en-15-yl pyrophosphate + H2O + a reduced two electron carrier => labd-13-en-8α-,15 diol + pyrophosphate + an oxidized electron carrier (RXN-11773)
   no enzyme is linked to this step in the database
   follows step 1
4. (13E)-8α-hydroxylabd-13-en-15-yl pyrophosphate => manoyl oxide + pyrophosphate (EC 4.2.3.190; RXN-11774)
   no enzyme is linked to this step in the database
   follows step 1

Genes (2): CPS2, CLS

Identifier: PWY-6645
Pathway class: Diterpenoid Biosynthesis
Expected taxonomic range: Cistus
References: PMID 20595348, 11520240, 17971756, 12624826, 12398532

Summary:
Labdane diterpenes are an important class of compounds produced by many plants with wide ranging biological activities. They have been isolated from alga and from a number of plants including the Brazilian medicinal plant, Renealmia exaltata [PMID 11520240], in Afromomum sceptrum K. Schum (Zingiberaceae) etc [PMID 12009324]. In 2006, for the first time ent-labdanes were chemically synthesized [PMID 17971756]. Labdane diterpenoids find use as precursor molecules in perfume manufacture. They give off a strong smell of ambergris, which is a product of sperm whale metabolism and a starting material for many perfumes. The odor is due to the oxidation of the main component, amberin, a triterpene. Labdane diterpenes from Croton oblongifolius are potential drug targets as cytotoxic agents in Human tumor cell lines [PMID 11198816], [PMID 12624826]. The labdane diterpenes isolated from alga are also potent antibacterial agents, similarly labdane diterpenes isolated from Plectranthus ornatus show moderate antimicrobial activity against Candida species and gram negative and gram positive bacteria [PMID 12398532]. The chemical structures of labdane diterpenes have a characteristic skeleton with a basic bicyclic structure and an additional C6 skeleton with or without an oxygen atom. Most of the research has been concentrated on the metabolism of ent kaurene which is an hydrocarbon precursor of gibbrellin (GA), in contrast biosynthesis of labdane type with the oxygen atom in the skeleton are not well understood. The above pathway depicts the key biosynthetic step which leads to the formation of labdane diterpenes with oxygen atom, from the plant Cistus creticus which produces resins rich in these compounds and labdanum [PMID 20595348].
